Organism: Rattus norvegicus OX=10116
Source: iPTMnet
Note: the organism is that of the substrates

Substrates (phosphorylation sites) (1):
- Q6LED0: T12 (UniProt); PMID 12560483

Enzyme: CHEK1
